A compound

Properties:
* Formula: C9H16N6O3
* Exact mass: 256.1284
* Mol weight: 256.26

Classification:
* Natural toxins > Marine biotoxins > Paralytic shellfish poisoning; PSP > Decarbamoyl derivatives

The compound described above: Decarbamoylsaxitoxin
KEGG compound C20021

Cross-references:
* CAS: 58911-04-9
* PubChem: 135626487
